MTG1: innate immunity interactions
Curated in InnateDB. Organism: Homo sapiens.

APP interacts with MTG1 (physical association). protein array, PMID 21832049